L-rhamnose mutarotase (gene RHAM, UniProt Q5PKG7, HMDBP12442); also called Rhamnose 1-epimerase, Type-3 mutarotase

Organism: Salmonella enterica subsp. enterica serovar Paratyphi A str. ATCC 9150
EC: 5.1.3.32
Specific function: Involved in the anomeric conversion of L-rhamnose.
Domains: rhaM (PF05336)

Pathways:
L-rhamnose metabolism

Gene Ontology:
Biological process: rhamnose metabolic process
Cellular component: cytoplasm
Molecular function: L-rhamnose mutarotase activity

References:
PMID 15531882